Pathway: ADP-L-glycero-beta-D-manno-heptose biosynthesis
Organism: Paraburkholderia phymatum (strain DSM 17167 / CIP 108236 / LMG 21445 / STM815) (Burkholderia phymatum)

Class: Nucleotide-sugar biosynthesis

Sub-pathway: ADP-L-glycero-beta-D-manno-heptose from D-glycero-beta-D-manno-heptose 7-phosphate
Step 4 of 4: ADP-L-glycero-D-manno-heptose-6-epimerase, gene hldD (Bphy_0752), UniProt B2JF12, EC 5.1.3.20
  ADP-D-glycero-beta-D-manno-heptose = ADP-L-glycero-beta-D-manno-heptose [RHEA:17577]
  Cofactors: NADP(+)
  Evidence for the pathway: by sequence model
